C1b-C4a:*-*:C3b+O1a-C3b+O4a
KEGG reaction class RC01039 (atom-type changes at the reaction centre, the different atoms and the matched atoms)

[Substrate-product pairs]
  2-Butyne-1,4-diol / 4-Hydroxy-2-butynal
  2-Propynal / 2-Propyn-1-ol

[Reactions]
  2-Butyne-1,4-diol + NAD+ <=> 4-Hydroxy-2-butynal + NADH + H+ (R03963)
  2-Propyn-1-ol + 2 Ferricytochrome c <=> 2-Propynal + 2 Ferrocytochrome c + 2 H+ (R05062)

[Orthologs]
  alcohol dehydrogenase (cytochrome c) [EC:1.1.2.8] (K00114)
